Text mining of the figure suggests these Homo sapiens genes: MPO, TNFSF10, PTGES3, DFFA, PTGES2, ALOX12, DIABLO, TBXAS1, PTGS1, XIAP, BID, PTGIS, PLA2G4A, PTGES, ALOX5, BIRC3, PLA2G1B, APAF1, MAPK8, BBC3, MAPK14, CYCS, BIRC2, BCL2L1, BAX, MAPK3, PMAIP1, TP53, MAPK1, PTGS2, CASP3, MCL1, BCL2, PTEN, FOS, ACAN, AKT1, PIK3CB, SDC1, BCL2L11, CD44, FOXO3, DCN, EIF4EBP1, ETS1, JUN, BSG, CREBBP, PIK3CD, TIMP1, EGLN2, TIMP3, CDH2, EGLN1, BRAP, CTSG, PIK3CA, MYC, PLG, EGLN3, MMP1, A2M, IL2, MTOR, MMP2, HIF1A, IL6, IGF1, PIK3CG, PLAU, IL10RA, TNF, SDC4, PRKCA, RELA, MMP9, RICTOR, SRC, ARNT, PLD2, VHL, PLD1, IL10, JAK1, IL4, VEGFA, NFKB1, PICK1, IL10RB, RAC1, RHOA, AHSG, STX1A, ALB, APOE, SUFU, NRAS, APP, LGALS3, HRAS, PLA2G2A, HIF1AN, BRAF
Text mining of the figure suggests these Mus musculus genes: Mpo, Tnfsf10, Ptges3, Dffa, Ptges2, Alox12, Diablo, Tbxas1, Ptgs1, Xiap, Bid, Ptgis, Pla2g4a, Ptges, Alox5, Birc3, Pla2g1b, Apaf1, Mapk8, Bbc3, Mapk14, Cycs, Bcl2l1, Bax, Mapk3, Pmaip1, Mapk1, Ptgs2, Casp3, Mcl1, Bcl2, Pten, Fos, Acan, Fosl1, Akt1, Pik3cb, Sdc1, Bcl2l11, Cd44, Foxo3, Dcn, Eif4ebp1, Ets1, Jun, Bsg, Crebbp, Pik3cd, Timp1, Egln2, Timp3, Cdh2, Egln1, Brap, Ctsg, Pik3ca, Myc, Plg, Egln3, A2m, Il2, Mtor, Mmp2, Hif1a, Il6, Igf1, Pik3cg, Plau, Il10ra, Tnf, Sdc4, Prkca, Rela, Mmp9, Rictor, Src, Arnt, Pld2, Vhl, Pld1, Il10, Jak1, Il4, Vegfa, Nfkb1, Pick1, Il10rb, Rac1, Rhoa, Ahsg, Stx1a, Alb, Apoe, Sufu, Nras, App, Lgals3, Hras, Pla2g2a, ap, Apk, Hif1an, Braf

Caption: The protein–protein network and pathway analysis. (A) The diamond nodes represent the 15 candidate targets of SAL in treatment diabetic kidney disease (DKD), and the circular nodes represent the associated proteins of the targets. The yellow nodes represent the important genes in the network, with a degree two times larger than the average degree (5.719). The sizes of the nodes are illustrated from big to small in descending order of degree values. (B) Pathway enrichment of the important genes. In the bubble graph, the sizes of the bubbles are illustrated from big to small in descending order of the number of the important targets involved in the pathways. The bubble color represents the –log(P-value). The higher the –log(P-value), the deeper the bubbles color. And the intrinsic apoptosis signaling pathway exhibited the highest –log(P-value) value, suggesting that salidroside may exert its therapeutic effects on diabetic kidney disease by regulating the pathways related to apoptosis.
Paper: Protective Effect of Salidroside Against Diabetic Kidney Disease Through Inhibiting BIM-Mediated Apoptosis of Proximal Renal Tubular Cells in Rats. Congcong Guo, et al. Front Pharmacol. 2018;9:1433. PMC6289038, F2
Pathway figure: Protein–protein network and pathway analysis
